Type: synthetic organic

Targets:
- mGlu1 receptor [Grm1] (antagonist; pKi 3.8; rat; PMID 12695537)
- mGlu2 receptor [Grm2] (antagonist; pKi 4.6; rat; PMID 9504391)
- mGlu2 receptor [GRM2] (antagonist; pKi 3.8; human; PMID 10530814)
- mGlu3 receptor [GRM3] (antagonist; pKi 3.8; human; PMID 10530814)
- mGlu5 receptor [Grm5] (antagonist; pIC50 3.7; rat; PMID 11080213)
- mGlu7 receptor [GRM7] (antagonist; pKi 3.2; human; PMID 11138847)

Ligand: (+)-MCPG